Gzf1 (MGI:MGI:1921783)
GO-CAM causal activity model. Organism: Mus musculus.

Annotated activities:
- Gzf1 acts causally upstream of or within negative regulation of transcription by RNA polymerase II [PMID 14522971]
- Gzf1 acts causally upstream of or within branching involved in ureteric bud morphogenesis [PMID 14522971]
Other statements:
- Gzf1 (located in nucleus) [PMID 14522971]